EBV early protein BFRF1 inhibiting RLR-mediated IFNB signaling pathway
Epstein-Barr Virus Early Protein BFRF1 Suppresses IFN-β Activity by Inhibiting the Activation of IRF3. Ping Wang, et al. Front Immunol. 2020;11:513383. PMC7774019, F8

Schematic diagram of EBV early protein BFRF1 inhibiting RLR-mediated IFN-β signaling pathway. RNA helicase RIG-I is activated by upstream stimulation, which signals through IPS-1 to activate the kinases TBK1 and IKKi, then TBK1/IKKi complex phosphorylates IRF3, this leads to the induction of phosphorylation, dimerization, and the nuclear translocation of IRF3 and subsequent IFN-I production. In this study, EBV-encoded early lytic protein BFRF1 is shown to repress IFN-β transcriptional activity by interacting with IKKi to inhibit the phosphorylation, dimerization, and nuclear accumulation of IRF3. The red line (↕) shows that BFRF1 interacts with IKKi, and red line (T) shows that BFRF1 suppresses the phosphorylation, dimerization, and nuclear translocation of IRF3.

Candidate Homo sapiens genes, from OCR of the figure and alias matching: TRAF3, TBK1, IRF3
